NID1: pathway-derived functional interactions
Reactome functional interaction network. Organism: Homo sapiens.

NID1 is acted on by [catalysis] ELANE, MMP1, MMP12, MMP14, MMP15, MMP19, MMP3, MMP7, MMP9.
NID1 is functionally linked, without direction, to [same complex, shared input] HSPG2, ITGA3, ITGB1, LAMA1, LAMA2, LAMA3, LAMA4, LAMA5, LAMB1, LAMB2, LAMC1, LAMC3.